Peptide methionine sulfoxide reductase MsrA (gene MSRA, UniProt Q5PJ81, HMDBP13686); also called Protein-methionine-S-oxide reductase, Peptide-methionine (S)-S-oxide reductase, Peptide Met(O) reductase

Organism: Salmonella enterica subsp. enterica serovar Paratyphi A str. ATCC 9150
EC: 1.8.4.11
Specific function: Has an important function as a repair enzyme for proteins that have been inactivated by oxidation. Catalyzes the reversible oxidation-reduction of methionine sulfoxide in proteins to methionine.
Domains: PMSR (PF01625)

Gene Ontology:
Biological process: cellular protein modification process
Molecular function: peptide-methionine (S)-S-oxide reductase activity; L-methionine:thioredoxin-disulfide S-oxidoreductase activity

References:
PMID 15531882